# Carbazochrome sodium sulfonate hydrate (JP18)
KEGG drug D01525
Also called: Auzei (TN)

Properties
* Formula: C10H11N4O5S. 3H2O. Na
* Exact mass: 376.0665
* Mol weight: 376.32

Efficacy
* Hemostatic, Vascular reinforcement

Class
* Blood modifier agent
* DG02016  Hemostatics

Classification
* Anatomical Therapeutic Chemical (ATC) classification > B BLOOD AND BLOOD FORMING ORGANS > B02 ANTIHEMORRHAGICS > B02B VITAMIN K AND OTHER HEMOSTATICS > B02BX Other systemic hemostatics > B02BX02 Carbazochrome
* Therapeutic category of drugs in Japan > 3  Agents affecting metabolism > 33  Blood and body fluid agents > 332  Hemostatics > 3321  Carbazochromes
* Drug groups > Blood modifier agent > DG02016  Hemostatics > DG00173  Carbazochrome
* Drugs listed in the Japanese Pharmacopoeia > Chemicals

Comment
* Therapeutic category: 3321
* ATC code: B02BX02
* Chemical structure group: DG00173
* Product (DG00173): D01525<JP>

Cross-references
* PubChem: 7848588
* ChEBI: 31350
* LigandBox: D01525
* NIKKAJI: J11.234H
